bisphenol F (part 5 of 14)
Homo sapiens, Comparative Toxicogenomics Database, MeSH C000611646

- [INS protein co-treated with Dexamethasone co-treated with 1-Methyl-3-isobutylxanthine co-treated with Indomethacin co-treated with bisphenol F] results in decreased expression of FARSA mRNA (PMID 28628672)
- [bisphenol F co-treated with Fulvestrant] results in increased methylation of FASN gene (PMID 31601247)
- [bisphenol F co-treated with Fulvestrant] results in decreased methylation of FAT1 gene (PMID 31601247)
- [INS protein co-treated with Dexamethasone co-treated with 1-Methyl-3-isobutylxanthine co-treated with Indomethacin co-treated with bisphenol F] results in decreased expression of FAT1 mRNA (PMID 28628672)
- [INS protein co-treated with Dexamethasone co-treated with 1-Methyl-3-isobutylxanthine co-treated with Indomethacin co-treated with bisphenol F] results in increased expression of FBLN1 mRNA (PMID 28628672)
- [INS protein co-treated with Dexamethasone co-treated with 1-Methyl-3-isobutylxanthine co-treated with Indomethacin co-treated with bisphenol F] results in decreased expression of FBN2 mRNA (PMID 28628672)
- [INS protein co-treated with Dexamethasone co-treated with 1-Methyl-3-isobutylxanthine co-treated with Indomethacin co-treated with bisphenol F] results in increased expression of FBXO46 mRNA (PMID 28628672)
- [bisphenol F co-treated with Fulvestrant] results in increased methylation of FBXO7 gene (PMID 31601247)
- [INS protein co-treated with Dexamethasone co-treated with 1-Methyl-3-isobutylxanthine co-treated with Indomethacin co-treated with bisphenol F] results in increased expression of FBXW5 mRNA (PMID 28628672)
- [INS protein co-treated with Dexamethasone co-treated with 1-Methyl-3-isobutylxanthine co-treated with Indomethacin co-treated with bisphenol F] results in decreased expression of FCGBP mRNA (PMID 28628672)
- [INS protein co-treated with Dexamethasone co-treated with 1-Methyl-3-isobutylxanthine co-treated with Indomethacin co-treated with bisphenol F] results in increased expression of FCGRT mRNA (PMID 28628672)
- [INS protein co-treated with Dexamethasone co-treated with 1-Methyl-3-isobutylxanthine co-treated with Indomethacin co-treated with bisphenol F] results in increased expression of FCHO2 mRNA (PMID 28628672)
- [INS protein co-treated with Dexamethasone co-treated with 1-Methyl-3-isobutylxanthine co-treated with Indomethacin co-treated with bisphenol F] results in decreased expression of FDPSP2 mRNA (PMID 28628672)
- [INS protein co-treated with Dexamethasone co-treated with 1-Methyl-3-isobutylxanthine co-treated with Indomethacin co-treated with bisphenol F] results in increased expression of FEM1A mRNA (PMID 28628672)
- [INS protein co-treated with Dexamethasone co-treated with 1-Methyl-3-isobutylxanthine co-treated with Indomethacin co-treated with bisphenol F] results in decreased expression of FERMT1 mRNA (PMID 28628672)
- [INS protein co-treated with Dexamethasone co-treated with 1-Methyl-3-isobutylxanthine co-treated with Indomethacin co-treated with bisphenol F] results in increased expression of FGF4 mRNA (PMID 28628672)
- [bisphenol F co-treated with Fulvestrant] results in increased methylation of FGF9 gene (PMID 31601247)
- [INS protein co-treated with Dexamethasone co-treated with 1-Methyl-3-isobutylxanthine co-treated with Indomethacin co-treated with bisphenol F] results in decreased expression of FGFRL1 mRNA (PMID 28628672)
- [bisphenol F co-treated with Fulvestrant] results in increased methylation of FGL1 gene (PMID 31601247)
- [INS protein co-treated with Dexamethasone co-treated with 1-Methyl-3-isobutylxanthine co-treated with Indomethacin co-treated with bisphenol F] results in decreased expression of FH mRNA (PMID 28628672)
- [INS protein co-treated with Dexamethasone co-treated with 1-Methyl-3-isobutylxanthine co-treated with Indomethacin co-treated with bisphenol F] results in decreased expression of FJX1 mRNA (PMID 28628672)
- [INS protein co-treated with Dexamethasone co-treated with 1-Methyl-3-isobutylxanthine co-treated with Indomethacin co-treated with bisphenol F] results in increased expression of FKBP15 mRNA (PMID 28628672)
- [INS protein co-treated with Dexamethasone co-treated with 1-Methyl-3-isobutylxanthine co-treated with Indomethacin co-treated with bisphenol F] results in increased expression of FKBP1B mRNA (PMID 28628672)
- [INS protein co-treated with Dexamethasone co-treated with 1-Methyl-3-isobutylxanthine co-treated with Indomethacin co-treated with bisphenol F] results in increased expression of FKBP7 mRNA (PMID 28628672)
- [INS protein co-treated with Dexamethasone co-treated with 1-Methyl-3-isobutylxanthine co-treated with Indomethacin co-treated with bisphenol F] results in increased expression of FKBP9 mRNA (PMID 28628672)
- [bisphenol F co-treated with Fulvestrant] results in increased methylation of FLII gene (PMID 31601247)
- [INS protein co-treated with Dexamethasone co-treated with 1-Methyl-3-isobutylxanthine co-treated with Indomethacin co-treated with bisphenol F] results in decreased expression of FLNB mRNA (PMID 28628672)
- [INS protein co-treated with Dexamethasone co-treated with 1-Methyl-3-isobutylxanthine co-treated with Indomethacin co-treated with bisphenol F] results in decreased expression of FLNC mRNA (PMID 28628672)
- [bisphenol F co-treated with Fulvestrant] results in increased methylation of FLT3 gene (PMID 31601247)
- [INS protein co-treated with Dexamethasone co-treated with 1-Methyl-3-isobutylxanthine co-treated with Indomethacin co-treated with bisphenol F] results in decreased expression of FMNL2 mRNA (PMID 28628672)
- [INS protein co-treated with Dexamethasone co-treated with 1-Methyl-3-isobutylxanthine co-treated with Indomethacin co-treated with bisphenol F] results in decreased expression of FMO1 mRNA (PMID 28628672)
- [INS protein co-treated with Dexamethasone co-treated with 1-Methyl-3-isobutylxanthine co-treated with Indomethacin co-treated with bisphenol F] results in increased expression of FMOD mRNA (PMID 28628672)
- [bisphenol F co-treated with Fulvestrant] results in increased methylation of FNDC3B gene (PMID 31601247)
- [INS protein co-treated with Dexamethasone co-treated with 1-Methyl-3-isobutylxanthine co-treated with Indomethacin co-treated with bisphenol F] results in increased expression of FOSL2 mRNA (PMID 28628672)
- [bisphenol F co-treated with Fulvestrant] results in increased methylation of FOXE3 gene (PMID 31601247)
- [INS protein co-treated with Dexamethasone co-treated with 1-Methyl-3-isobutylxanthine co-treated with Indomethacin co-treated with bisphenol F] results in increased expression of FOXF2 mRNA (PMID 28628672)
- [INS protein co-treated with Dexamethasone co-treated with 1-Methyl-3-isobutylxanthine co-treated with Indomethacin co-treated with bisphenol F] results in increased expression of FOXN2 mRNA (PMID 28628672)
- [INS protein co-treated with Dexamethasone co-treated with 1-Methyl-3-isobutylxanthine co-treated with Indomethacin co-treated with bisphenol F] results in increased expression of FOXN3-AS1 mRNA (PMID 28628672)
- [INS protein co-treated with Dexamethasone co-treated with 1-Methyl-3-isobutylxanthine co-treated with Indomethacin co-treated with bisphenol F] results in increased expression of FOXP1 mRNA (PMID 28628672)
- [bisphenol F co-treated with Fulvestrant] results in decreased methylation of FOXP2 gene (PMID 31601247)
- [bisphenol F co-treated with Fulvestrant] results in decreased methylation of FREM1 gene (PMID 31601247)
- [INS protein co-treated with Dexamethasone co-treated with 1-Methyl-3-isobutylxanthine co-treated with Indomethacin co-treated with bisphenol F] results in decreased expression of FRMD4A mRNA (PMID 28628672)
- [INS protein co-treated with Dexamethasone co-treated with 1-Methyl-3-isobutylxanthine co-treated with Indomethacin co-treated with bisphenol F] results in decreased expression of FRMPD4 mRNA (PMID 28628672)
- [INS protein co-treated with Dexamethasone co-treated with 1-Methyl-3-isobutylxanthine co-treated with Indomethacin co-treated with bisphenol F] results in increased expression of FST mRNA (PMID 28628672)
- [bisphenol F co-treated with Fulvestrant] results in decreased methylation of FTH1 gene (PMID 31601247)
- [INS protein co-treated with Dexamethasone co-treated with 1-Methyl-3-isobutylxanthine co-treated with Indomethacin co-treated with bisphenol F] results in increased expression of FTO mRNA (PMID 28628672)
- [bisphenol F co-treated with Fulvestrant] results in decreased methylation of FTSJ1 gene (PMID 31601247)
- [INS protein co-treated with Dexamethasone co-treated with 1-Methyl-3-isobutylxanthine co-treated with Indomethacin co-treated with bisphenol F] results in increased expression of FUT8 mRNA (PMID 28628672)
- [INS protein co-treated with Dexamethasone co-treated with 1-Methyl-3-isobutylxanthine co-treated with Indomethacin co-treated with bisphenol F] results in increased expression of FUZ mRNA (PMID 28628672)
- [INS protein co-treated with Dexamethasone co-treated with 1-Methyl-3-isobutylxanthine co-treated with Indomethacin co-treated with bisphenol F] results in increased expression of FXN mRNA (PMID 28628672)
- [bisphenol F co-treated with Fulvestrant] results in increased methylation of FYCO1 gene (PMID 31601247)
- [INS protein co-treated with Dexamethasone co-treated with 1-Methyl-3-isobutylxanthine co-treated with Indomethacin co-treated with bisphenol F] results in decreased expression of FYTTD1 mRNA (PMID 28628672)
- [INS protein co-treated with Dexamethasone co-treated with 1-Methyl-3-isobutylxanthine co-treated with Indomethacin co-treated with bisphenol F] results in increased expression of FZD1 mRNA (PMID 28628672)
- [INS protein co-treated with Dexamethasone co-treated with 1-Methyl-3-isobutylxanthine co-treated with Indomethacin co-treated with bisphenol F] results in increased expression of FZD2 mRNA (PMID 28628672)
- [bisphenol F co-treated with Fulvestrant] results in decreased methylation of GABRR3 gene (PMID 31601247)
- [bisphenol F co-treated with cylindrospermopsin] results in increased expression of GADD45A mRNA (PMID 32244372)
- [INS protein co-treated with Dexamethasone co-treated with 1-Methyl-3-isobutylxanthine co-treated with Indomethacin co-treated with bisphenol F] results in decreased expression of GAK mRNA (PMID 28628672)
- [INS protein co-treated with Dexamethasone co-treated with 1-Methyl-3-isobutylxanthine co-treated with Indomethacin co-treated with bisphenol F] results in decreased expression of GALNT11 mRNA (PMID 28628672)
- [INS protein co-treated with Dexamethasone co-treated with 1-Methyl-3-isobutylxanthine co-treated with Indomethacin co-treated with bisphenol F] results in increased expression of GALNT12 mRNA (PMID 28628672)
- [INS protein co-treated with Dexamethasone co-treated with 1-Methyl-3-isobutylxanthine co-treated with Indomethacin co-treated with bisphenol F] results in decreased expression of GALNT16 mRNA (PMID 28628672)
- [INS protein co-treated with Dexamethasone co-treated with 1-Methyl-3-isobutylxanthine co-treated with Indomethacin co-treated with bisphenol F] results in decreased expression of GAPDH mRNA (PMID 28628672)
- [bisphenol F co-treated with Fulvestrant] results in increased methylation of GART gene (PMID 31601247)
- [INS protein co-treated with Dexamethasone co-treated with 1-Methyl-3-isobutylxanthine co-treated with Indomethacin co-treated with bisphenol F] results in decreased expression of GART mRNA (PMID 28628672)
- [INS protein co-treated with Dexamethasone co-treated with 1-Methyl-3-isobutylxanthine co-treated with Indomethacin co-treated with bisphenol F] affects the expression of GAS6 mRNA (PMID 28628672)
- [bisphenol F co-treated with Fulvestrant] results in increased methylation of GATA5 gene (PMID 31601247)
- [INS protein co-treated with Dexamethasone co-treated with 1-Methyl-3-isobutylxanthine co-treated with Indomethacin co-treated with bisphenol F] results in decreased expression of GBA2 mRNA (PMID 28628672)
- [INS protein co-treated with Dexamethasone co-treated with 1-Methyl-3-isobutylxanthine co-treated with Indomethacin co-treated with bisphenol F] results in increased expression of GBP6 mRNA (PMID 28628672)
- [bisphenol F co-treated with Fulvestrant] results in increased methylation of GCK gene (PMID 31601247)
- [bisphenol F co-treated with cylindrospermopsin] results in increased expression of GCLC mRNA (PMID 32244372)
- [INS protein co-treated with Dexamethasone co-treated with 1-Methyl-3-isobutylxanthine co-treated with Indomethacin co-treated with bisphenol F] results in increased expression of GCOM1 mRNA (PMID 28628672)
- [INS protein co-treated with Dexamethasone co-treated with 1-Methyl-3-isobutylxanthine co-treated with Indomethacin co-treated with bisphenol F] results in increased expression of GEM mRNA (PMID 28628672)
- [INS protein co-treated with Dexamethasone co-treated with 1-Methyl-3-isobutylxanthine co-treated with Indomethacin co-treated with bisphenol F] results in decreased expression of GEMIN5 mRNA (PMID 28628672)
- [INS protein co-treated with Dexamethasone co-treated with 1-Methyl-3-isobutylxanthine co-treated with Indomethacin co-treated with bisphenol F] results in decreased expression of GFOD1 mRNA (PMID 28628672)
- [INS protein co-treated with Dexamethasone co-treated with 1-Methyl-3-isobutylxanthine co-treated with Indomethacin co-treated with bisphenol F] results in decreased expression of GFPT2 mRNA (PMID 28628672)
- [INS protein co-treated with Dexamethasone co-treated with 1-Methyl-3-isobutylxanthine co-treated with Indomethacin co-treated with bisphenol F] results in decreased expression of GGACT mRNA (PMID 28628672)
- [INS protein co-treated with Dexamethasone co-treated with 1-Methyl-3-isobutylxanthine co-treated with Indomethacin co-treated with bisphenol F] results in increased expression of GHDC mRNA (PMID 28628672)
- [INS protein co-treated with Dexamethasone co-treated with 1-Methyl-3-isobutylxanthine co-treated with Indomethacin co-treated with bisphenol F] results in increased expression of GLIPR1L2 mRNA (PMID 28628672)
- [bisphenol F co-treated with Fulvestrant] results in increased methylation of GLRA1 gene (PMID 31601247)
- [INS protein co-treated with Dexamethasone co-treated with 1-Methyl-3-isobutylxanthine co-treated with Indomethacin co-treated with bisphenol F] results in decreased expression of GNA12 mRNA (PMID 28628672)
- [INS protein co-treated with Dexamethasone co-treated with 1-Methyl-3-isobutylxanthine co-treated with Indomethacin co-treated with bisphenol F] results in increased expression of GNL3L mRNA (PMID 28628672)
- [INS protein co-treated with Dexamethasone co-treated with 1-Methyl-3-isobutylxanthine co-treated with Indomethacin co-treated with bisphenol F] results in decreased expression of GNPDA1 mRNA (PMID 28628672)
- [INS protein co-treated with Dexamethasone co-treated with 1-Methyl-3-isobutylxanthine co-treated with Indomethacin co-treated with bisphenol F] results in increased expression of GNPTAB mRNA (PMID 28628672)
- [bisphenol F co-treated with Fulvestrant] results in increased methylation of GOLGA1 gene (PMID 31601247)
- [INS protein co-treated with Dexamethasone co-treated with 1-Methyl-3-isobutylxanthine co-treated with Indomethacin co-treated with bisphenol F] results in decreased expression of GOLGA2P5 mRNA (PMID 28628672)
- [bisphenol F co-treated with Fulvestrant] results in increased methylation of GOLGA3 gene (PMID 31601247)
- [INS protein co-treated with Dexamethasone co-treated with 1-Methyl-3-isobutylxanthine co-treated with Indomethacin co-treated with bisphenol F] results in decreased expression of GOLGA6L5P mRNA (PMID 28628672)
- [INS protein co-treated with Dexamethasone co-treated with 1-Methyl-3-isobutylxanthine co-treated with Indomethacin co-treated with bisphenol F] results in decreased expression of GOLGA6L9 mRNA (PMID 28628672)
- [INS protein co-treated with Dexamethasone co-treated with 1-Methyl-3-isobutylxanthine co-treated with Indomethacin co-treated with bisphenol F] results in decreased expression of GOLGA8A mRNA (PMID 28628672)
- [INS protein co-treated with Dexamethasone co-treated with 1-Methyl-3-isobutylxanthine co-treated with Indomethacin co-treated with bisphenol F] results in increased expression of GOLIM4 mRNA (PMID 28628672)
- [INS protein co-treated with Dexamethasone co-treated with 1-Methyl-3-isobutylxanthine co-treated with Indomethacin co-treated with bisphenol F] results in decreased expression of GOLM1 mRNA (PMID 28628672)
- [INS protein co-treated with Dexamethasone co-treated with 1-Methyl-3-isobutylxanthine co-treated with Indomethacin co-treated with bisphenol F] results in increased expression of GOLPH3L mRNA (PMID 28628672)
- [INS protein co-treated with Dexamethasone co-treated with 1-Methyl-3-isobutylxanthine co-treated with Indomethacin co-treated with bisphenol F] results in decreased expression of GORASP1 mRNA (PMID 28628672)
- [INS protein co-treated with Dexamethasone co-treated with 1-Methyl-3-isobutylxanthine co-treated with Indomethacin co-treated with bisphenol F] results in increased expression of GPAT4 mRNA (PMID 28628672)
- [INS protein co-treated with Dexamethasone co-treated with 1-Methyl-3-isobutylxanthine co-treated with Indomethacin co-treated with bisphenol F] affects the expression of GPATCH11 mRNA (PMID 28628672)
- [INS protein co-treated with Dexamethasone co-treated with 1-Methyl-3-isobutylxanthine co-treated with Indomethacin co-treated with bisphenol F] results in increased expression of GPBAR1 mRNA (PMID 28628672)
- [INS protein co-treated with Dexamethasone co-treated with 1-Methyl-3-isobutylxanthine co-treated with Indomethacin co-treated with bisphenol F] results in increased expression of GPD1L mRNA (PMID 28628672)
- [bisphenol F co-treated with Fulvestrant] results in increased methylation of GPHN gene (PMID 31601247)
- [INS protein co-treated with Dexamethasone co-treated with 1-Methyl-3-isobutylxanthine co-treated with Indomethacin co-treated with bisphenol F] results in increased expression of GPR108 mRNA (PMID 28628672)
- [INS protein co-treated with Dexamethasone co-treated with 1-Methyl-3-isobutylxanthine co-treated with Indomethacin co-treated with bisphenol F] results in decreased expression of GPR135 mRNA (PMID 28628672)
- [INS protein co-treated with Dexamethasone co-treated with 1-Methyl-3-isobutylxanthine co-treated with Indomethacin co-treated with bisphenol F] results in increased expression of GPX3 mRNA (PMID 28628672)
- [INS protein co-treated with Dexamethasone co-treated with 1-Methyl-3-isobutylxanthine co-treated with Indomethacin co-treated with bisphenol F] results in increased expression of GRAMD2B mRNA (PMID 28628672)
- [bisphenol F co-treated with Fulvestrant] results in decreased methylation of GRID1 gene (PMID 31601247)
- [INS protein co-treated with Dexamethasone co-treated with 1-Methyl-3-isobutylxanthine co-treated with Indomethacin co-treated with bisphenol F] results in increased expression of GRINA mRNA (PMID 28628672)
- [INS protein co-treated with Dexamethasone co-treated with 1-Methyl-3-isobutylxanthine co-treated with Indomethacin co-treated with bisphenol F] results in increased expression of GRK5 mRNA (PMID 28628672)
- [INS protein co-treated with Dexamethasone co-treated with 1-Methyl-3-isobutylxanthine co-treated with Indomethacin co-treated with bisphenol F] results in increased expression of GSK3A mRNA (PMID 28628672)
- [INS protein co-treated with Dexamethasone co-treated with 1-Methyl-3-isobutylxanthine co-treated with Indomethacin co-treated with bisphenol F] results in decreased expression of GSPT1 mRNA (PMID 28628672)
- [bisphenol F co-treated with cylindrospermopsin] results in increased expression of GSR mRNA (PMID 32244372)
- [INS protein co-treated with Dexamethasone co-treated with 1-Methyl-3-isobutylxanthine co-treated with Indomethacin co-treated with bisphenol F] results in increased expression of GSR mRNA (PMID 28628672)
- [INS protein co-treated with Dexamethasone co-treated with 1-Methyl-3-isobutylxanthine co-treated with Indomethacin co-treated with bisphenol F] results in decreased expression of GSTA2 mRNA (PMID 28628672)
- [INS protein co-treated with Dexamethasone co-treated with 1-Methyl-3-isobutylxanthine co-treated with Indomethacin co-treated with bisphenol F] results in increased expression of GSTM3 mRNA (PMID 28628672)
- [INS protein co-treated with Dexamethasone co-treated with 1-Methyl-3-isobutylxanthine co-treated with Indomethacin co-treated with bisphenol F] results in increased expression of GTF2E1 mRNA (PMID 28628672)
- [bisphenol F co-treated with Fulvestrant] results in increased methylation of GTF2F2 gene (PMID 31601247)
- [INS protein co-treated with Dexamethasone co-treated with 1-Methyl-3-isobutylxanthine co-treated with Indomethacin co-treated with bisphenol F] results in increased expression of GTF2IRD2 mRNA (PMID 28628672)
- [bisphenol F co-treated with Fulvestrant] results in decreased methylation of GTPBP1 gene (PMID 31601247)
- [INS protein co-treated with Dexamethasone co-treated with 1-Methyl-3-isobutylxanthine co-treated with Indomethacin co-treated with bisphenol F] results in increased expression of GUCD1 mRNA (PMID 28628672)
- [INS protein co-treated with Dexamethasone co-treated with 1-Methyl-3-isobutylxanthine co-treated with Indomethacin co-treated with bisphenol F] results in decreased expression of GUSBP2 mRNA (PMID 28628672)
- [INS protein co-treated with Dexamethasone co-treated with 1-Methyl-3-isobutylxanthine co-treated with Indomethacin co-treated with bisphenol F] results in decreased expression of GUSBP4 mRNA (PMID 28628672)
- [INS protein co-treated with Dexamethasone co-treated with 1-Methyl-3-isobutylxanthine co-treated with Indomethacin co-treated with bisphenol F] results in decreased expression of GYG1 mRNA (PMID 28628672)
- [INS protein co-treated with Dexamethasone co-treated with 1-Methyl-3-isobutylxanthine co-treated with Indomethacin co-treated with bisphenol F] results in decreased expression of H2AC1 mRNA (PMID 28628672)
- [INS protein co-treated with Dexamethasone co-treated with 1-Methyl-3-isobutylxanthine co-treated with Indomethacin co-treated with bisphenol F] results in increased expression of H2AC20 mRNA (PMID 28628672)
- [bisphenol F co-treated with cylindrospermopsin] results in increased expression of H2AX protein (PMID 32244372)
- [INS protein co-treated with Dexamethasone co-treated with 1-Methyl-3-isobutylxanthine co-treated with Indomethacin co-treated with bisphenol F] results in increased expression of H2AZ2 mRNA (PMID 28628672)
- [bisphenol F co-treated with Fulvestrant] results in increased methylation of H2BC14 gene (PMID 31601247)
- [INS protein co-treated with Dexamethasone co-treated with 1-Methyl-3-isobutylxanthine co-treated with Indomethacin co-treated with bisphenol F] results in increased expression of H3-3A mRNA (PMID 28628672)
- [INS protein co-treated with Dexamethasone co-treated with 1-Methyl-3-isobutylxanthine co-treated with Indomethacin co-treated with bisphenol F] results in decreased expression of H4C12 mRNA (PMID 28628672)
- [INS protein co-treated with Dexamethasone co-treated with 1-Methyl-3-isobutylxanthine co-treated with Indomethacin co-treated with bisphenol F] results in increased expression of H4C15 mRNA (PMID 28628672)
- [INS protein co-treated with Dexamethasone co-treated with 1-Methyl-3-isobutylxanthine co-treated with Indomethacin co-treated with bisphenol F] results in increased expression of H4C2 mRNA (PMID 28628672)
- [INS protein co-treated with Dexamethasone co-treated with 1-Methyl-3-isobutylxanthine co-treated with Indomethacin co-treated with bisphenol F] results in increased expression of H4C3 mRNA (PMID 28628672)
- [INS protein co-treated with Dexamethasone co-treated with 1-Methyl-3-isobutylxanthine co-treated with Indomethacin co-treated with bisphenol F] results in increased expression of H4C5 mRNA (PMID 28628672)
- [INS protein co-treated with Dexamethasone co-treated with 1-Methyl-3-isobutylxanthine co-treated with Indomethacin co-treated with bisphenol F] results in increased expression of H4C8 mRNA (PMID 28628672)
- [INS protein co-treated with Dexamethasone co-treated with 1-Methyl-3-isobutylxanthine co-treated with Indomethacin co-treated with bisphenol F] results in increased expression of HAND2 mRNA (PMID 28628672)
- [INS protein co-treated with Dexamethasone co-treated with 1-Methyl-3-isobutylxanthine co-treated with Indomethacin co-treated with bisphenol F] results in decreased expression of HARS2 mRNA (PMID 28628672)
- [INS protein co-treated with Dexamethasone co-treated with 1-Methyl-3-isobutylxanthine co-treated with Indomethacin co-treated with bisphenol F] results in decreased expression of HAS1 mRNA (PMID 28628672)
- [INS protein co-treated with Dexamethasone co-treated with 1-Methyl-3-isobutylxanthine co-treated with Indomethacin co-treated with bisphenol F] results in increased expression of HAT1 mRNA (PMID 28628672)
- [bisphenol F co-treated with Fulvestrant] results in decreased methylation of HBE1 gene (PMID 31601247)
- [INS protein co-treated with Dexamethasone co-treated with 1-Methyl-3-isobutylxanthine co-treated with Indomethacin co-treated with bisphenol F] results in increased expression of HBP1 mRNA (PMID 28628672)
- [INS protein co-treated with Dexamethasone co-treated with 1-Methyl-3-isobutylxanthine co-treated with Indomethacin co-treated with bisphenol F] results in decreased expression of HCAR2 mRNA (PMID 28628672)
- [INS protein co-treated with Dexamethasone co-treated with 1-Methyl-3-isobutylxanthine co-treated with Indomethacin co-treated with bisphenol F] results in increased expression of HCFC2 mRNA (PMID 28628672)
- [bisphenol F co-treated with Fulvestrant] results in increased methylation of HCG25 gene (PMID 31601247)
- [bisphenol F co-treated with Fulvestrant] results in decreased methylation of HDAC9 gene (PMID 31601247)
- [INS protein co-treated with Dexamethasone co-treated with 1-Methyl-3-isobutylxanthine co-treated with Indomethacin co-treated with bisphenol F] results in decreased expression of HDLBP mRNA (PMID 28628672)
- [INS protein co-treated with Dexamethasone co-treated with 1-Methyl-3-isobutylxanthine co-treated with Indomethacin co-treated with bisphenol F] results in decreased expression of HECTD4 mRNA (PMID 28628672)
- [INS protein co-treated with Dexamethasone co-treated with 1-Methyl-3-isobutylxanthine co-treated with Indomethacin co-treated with bisphenol F] results in increased expression of HELQ mRNA (PMID 28628672)
- [INS protein co-treated with Dexamethasone co-treated with 1-Methyl-3-isobutylxanthine co-treated with Indomethacin co-treated with bisphenol F] results in increased expression of HENMT1 mRNA (PMID 28628672)
- [INS protein co-treated with Dexamethasone co-treated with 1-Methyl-3-isobutylxanthine co-treated with Indomethacin co-treated with bisphenol F] results in decreased expression of HERC2 mRNA (PMID 28628672)
- [INS protein co-treated with Dexamethasone co-treated with 1-Methyl-3-isobutylxanthine co-treated with Indomethacin co-treated with bisphenol F] results in decreased expression of HERC2P2 mRNA (PMID 28628672)
- [INS protein co-treated with Dexamethasone co-treated with 1-Methyl-3-isobutylxanthine co-treated with Indomethacin co-treated with bisphenol F] affects the expression of HEXA mRNA (PMID 28628672)
- [INS protein co-treated with Dexamethasone co-treated with 1-Methyl-3-isobutylxanthine co-treated with Indomethacin co-treated with bisphenol F] results in increased expression of HEXB mRNA (PMID 28628672)
- [INS protein co-treated with Dexamethasone co-treated with 1-Methyl-3-isobutylxanthine co-treated with Indomethacin co-treated with bisphenol F] results in increased expression of HGH1 mRNA (PMID 28628672)
- [bisphenol F co-treated with Fulvestrant] results in increased methylation of HGS gene (PMID 31601247)
- [bisphenol F co-treated with Fulvestrant] results in increased methylation of HIC1 gene (PMID 31601247)
- [INS protein co-treated with Dexamethasone co-treated with 1-Methyl-3-isobutylxanthine co-treated with Indomethacin co-treated with bisphenol F] results in increased expression of HIC1 mRNA (PMID 28628672)
- [INS protein co-treated with Dexamethasone co-treated with 1-Methyl-3-isobutylxanthine co-treated with Indomethacin co-treated with bisphenol F] results in increased expression of HILPDA mRNA (PMID 28628672)
- [INS protein co-treated with Dexamethasone co-treated with 1-Methyl-3-isobutylxanthine co-treated with Indomethacin co-treated with bisphenol F] results in decreased expression of HIP1R mRNA (PMID 28628672)
- [INS protein co-treated with Dexamethasone co-treated with 1-Methyl-3-isobutylxanthine co-treated with Indomethacin co-treated with bisphenol F] results in increased expression of HIPK1 mRNA (PMID 28628672)
- [INS protein co-treated with Dexamethasone co-treated with 1-Methyl-3-isobutylxanthine co-treated with Indomethacin co-treated with bisphenol F] results in decreased expression of HIPK2 mRNA (PMID 28628672)
- [INS protein co-treated with Dexamethasone co-treated with 1-Methyl-3-isobutylxanthine co-treated with Indomethacin co-treated with bisphenol F] results in decreased expression of HIVEP3 mRNA (PMID 28628672)
